Signaling pathways and targeted therapies in lung squamous cell carcinoma: mechanisms and clinical trials
Signaling pathways and targeted therapies in lung squamous cell carcinoma: mechanisms and clinical trials. Zhenyi Niu, et al. Signal Transduct Target Ther. 2022;7:353. PMC9535022, F2

Mutated driver genes and downstream signal pathways in LSCC. FGFR1 amplification is observed in 20% of LSCC patients. FGFR1 amplifications can lead to overexpression of wild-type FGFR1 proteins on the cell membrane, resulting in increased sensitivity to FGF and the promotion of tumor growth via increased activation of four key downstream signaling pathways: PLCγ, PI3K-AKT, RAS-MAPK, and STAT (green). Although mutations in EGFR gene are relatively rare in LSCC, in certain cases of LSCC these mutations are responsible for constitutive ligand-independent receptor activation and downstream signaling, promoting cell survival and proliferation. Mitogenic signaling, including activation of upstream PI3K and MAPK signaling, could drive cyclin D upregulation, which leads to CDK4/6 activation. The phosphorylation of RB by cyclin D-CDK4/6 complexes and cyclin E-CDK2 complexes releases E2F transcriptional factors to activate genes required for G1-S transition. The CDKN2A gene encodes p16INK4A and p14ARF, which regulate cell cycle by inhibiting CDK4/6 and CDK2, respectively. In LSCC, the inactivated CDKN2A caused by genomic alterations may upregulate this pathway. DAG diacylglycerol, E2F E2 family, FRS2 FGFR substrate 2, GRB2 growth factor receptor-bound 2, IP3 inositol triphosphate, MDM2 murine double minute 2, P phosphorylation, PIP2 phosphatidylinositol-4,5-biphosphate, PKC protein kinase C, PLCγ phospholipase Cγ, PTEN phosphatase and tensin homolog, STAT signal transducer and activator of transcription

Candidate Homo sapiens genes, from OCR of the figure and alias matching: EGFR, CDK4, PTEN, FGFR1, MDM2, CDK2
Candidate Mus musculus genes, from OCR of the figure and alias matching: Egfr, Cdk4, Pten, Fgfr1, ras, Mdm2, Cdk2
